4-oxocyclohex-2-ene-1-carboxylate desaturase
KEGG ortholog K27674
Symbol: chcC2

Reactions catalysed
* 4-Oxocyclohex-2-ene-1-carboxylate <=> 4-Oxocyclohex-2,5-dienecarboxylate (R13325)

Pathways
* Benzoate degradation (map00362)
* Microbial metabolism in diverse environments (map01120)

Cross-references
* COG: COG1053

References
* Yamamoto T et al. Identification and characterization of a chc gene cluster responsible for the aromatization pathway of cyclohexanecarboxylate degradation in Sinomonas cyclohexanicum ATCC 51369. J Biosci Bioeng 132:621-629 (2021) PMID:34583900
